Nfkbiz mouse PMID:20876105
GO-CAM causal activity model. Organism: Mus musculus.

Activities:
1. activity of Nfkbiz [direct assay: PMID 20876105]
   part of: response to interleukin-12 [PMID 20876105]

2. activity of Nfkbiz [direct assay: PMID 20876105]
   part of: response to interleukin-18 [PMID 20876105]

3. activity of Nfkbiz [mutant phenotype: PMID 20876105]
   part of: natural killer cell activation [PMID 20876105]

4. activity of Nfkbiz [mutant phenotype: PMID 20876105]
   part of: type II interferon production [PMID 20876105]

5. activity of Nfkbiz [mutant phenotype: PMID 20876105]
   part of: natural killer cell mediated cytotoxicity [PMID 20876105]

6. activity of Nfkbiz [mutant phenotype: PMID 20876105]
   part of: gene expression [PMID 20876105]

7. activity of Stat4 [direct assay: PMID 20876105]
   occurs in: nucleus [PMID 20876105]

8. activity of Stat4 [direct assay: PMID 20876105]
   occurs in: cytoplasm [PMID 20876105]

9. activity of Nfkbiz [mutant phenotype: PMID 20876105]
   part of: regulation of DNA binding [PMID 20876105]

10. , enabled by RNA polymerase II cis-regulatory region sequence-specific DNA binding [direct assay: PMID 20876105]; Nfkbiz [direct assay: PMID 20876105]

11. activity of Nfkbiz [mutant phenotype: PMID 20876105]
   part of: defense response to virus [PMID 20876105]
Other statements:
- Nfkbiz
- molecular_function
- response to interleukin-12

Gene products: Nfkbiz, Stat4